Organism: Arabidopsis thaliana
Source: ATRM (Arabidopsis Transcriptional Regulatory Map)

Activated targets (1):
- SHR (AT4G37650), GRAS family transcription factor: PMID 21128301

Regulon: ATHB8 regulon
Regulator gene: AT4G32880, homeobox-leucine zipper protein ATHB-8
